Pathway: AMP biosynthesis via salvage pathway
Organism: Mycoplasmopsis fermentans (strain ATCC 19989 / NBRC 14854 / NCTC 10117 / PG18) (Mycoplasma fermentans)

Class: Purine metabolism

Sub-pathway: AMP from adenine
Step 1 of 1: Adenine phosphoribosyltransferase, gene apt (MBIO_0137), UniProt Q9RFQ2, EC 2.4.2.7
  AMP + diphosphate = 5-phospho-alpha-D-ribose 1-diphosphate + adenine [RHEA:16609]
  Location: Cytoplasm
  Function: Catalyzes a salvage reaction resulting in the formation of AMP, that is energically less costly than de novo synthesis.
  Evidence for the pathway: by sequence model
